MNXR170027: reaction in the MetaNetX namespace

Reaction: (2E)-decenoyl-CoA (MNXM1104631) + NADP(+) (MNXM5) = (2E,4E)-decadienoyl-CoA (MNXM1104901) + H(+) (MNXM1) + NADPH (MNXM738702)
Mass and charge balanced.
Compounds:
- (2E)-decenoyl-CoA (MNXM1104631; chebi:61406), C31H48N7O17P3S, charge -4, SMILES CCCCCCC/C=C/C(=O)SCCNC(=O)CCNC(=O)[C@H](O)C(C)(C)COP(=O)([O-])OP(=O)([O-])OC[C@H]1O[C@@H](N2C=NC3=C2N=CN=C3N)[C@H](O)[C@@H]1OP(=O)([O-])[O-]
- NADP(+) (MNXM5; chebi:58349), C21H25N7O17P3, charge -3, SMILES NC(=O)C1=CC=C[N+]([C@@H]2O[C@H](COP(=O)([O-])OP(=O)([O-])OC[C@H]3O[C@@H](N4C=NC5=C4N=CN=C5N)[C@H](OP(=O)([O-])[O-])[C@@H]3O)[C@@H](O)[C@H]2O)=C1
- (2E,4E)-decadienoyl-CoA (MNXM1104901; chebi:62244), C31H46N7O17P3S, charge -4, SMILES CCCCC/C=C/C=C/C(=O)SCCNC(=O)CCNC(=O)[C@H](O)C(C)(C)COP(=O)([O-])OP(=O)([O-])OC[C@H]1O[C@@H](N2C=NC3=C2N=CN=C3N)[C@H](O)[C@@H]1OP(=O)([O-])[O-]
- H(+) (MNXM1; mnx:PROTON), H, charge 1, SMILES [H+]
- NADPH (MNXM738702; chebi:57783), C21H26N7O17P3, charge -4, SMILES NC(=O)C1=CN([C@@H]2O[C@H](COP(=O)([O-])OP(=O)([O-])OC[C@H]3O[C@@H](N4C=NC5=C4N=CN=C5N)[C@H](OP(=O)([O-])[O-])[C@@H]3O)[C@@H](O)[C@H]2O)C=CC1

The same reaction in each source database:
- Rhea 53296: (2E)-decenoyl-CoA + NADP(+) = (2E,4E)-decadienoyl-CoA + NADPH + H(+)
